Caption: Schematic representation of metabolic pathways of Staphylococcus aureus glucose and galactose catabolism. Galactose is catabolized in the tagatose 6-phosphate pathway into the glycolytic intermediates DHAP and GAP. DHAP and GAP originated from galactose and glucose are oxidized to pyruvate in the EMP (glycolysis) pathway, which can be reduced to lactate, α-acetolactate and/or acetyl-CoA. Acetyl-CoA can be converted to acetate, to generate ATP, and ethanol. Alternatively, acetyl-CoA can be used to produce citrate for the citric acid cycle (TCA cycle). Under aerobic conditions, the NADH molecules formed in the EMP and TCA cycle are oxidized in the respiratory chain, thereby restoring the redox balance, and producing ATP. Proposed pathways were reconstructed based on genome information (http://www.ncbi.nlm.nih.gov/genomes/lproks.cgi), literature and database surveys (KEGG, MetaCyc). Inside boxes are the end products of pyruvate metabolism. Inside the black box is the ALS enzyme. AAs, amino acids; ACS, acetyl-CoA synthetase; ADH, bifunctional acetaldehyde-CoA/alcohol dehydrogenase; ALDC/AR, α-acetolactate decarboxylase/acetoin reductase; ALS, α-acetolactate synthase; BCAAs, branched-chain amino acids; DHAP, dihydroxyacetone phosphate; FBP, fructose 1,6-bisphosphate; F6P, fructose 6-phosphate; Gal6P, galactose 6-phosphate; GAP, glyceraldehyde 3-phosphate; G6P, glucose 6-phosphate; LDH, lactate dehydrogenase; LQO, lactate-quinone oxidoreductase; PDHC, pyruvate dehydrogenase complex; PFL, pyruvate formate-lyase; 6-PG, 6-phosphogluconate; PPP, pentose phosphate pathway; PTA/ACK, phosphotransacetylase/acetate kinase; OAA, oxaloacetate; TBP, tagatose 1,6-bisphosphate; T6P, tagatose 6-phosphate.
Paper: The Staphylococcus aureus α-Acetolactate Synthase ALS Confers Resistance to Nitrosative Stress. Sandra M. Carvalho, et al. Front Microbiol. 2017;8:1273. PMC5504149, F1
Pathway figure: Metabolic pathways of Staphylococcus aureus glucose and galactose catabolism
